SynGO synapse annotation of Csmd2
GO-CAM causal activity model. Organism: Mus musculus.
Rationale: Figure 10: knockdown of Csmd2 in dissociated hippocampal neurons resulted in reduced dendritic spine density and dendrite complexity. "We next wanted to address whether Csmd2 was important for initial formation of dendritic spines, or their long-term maintenance. To test initial formation, we designed short-term experiments to evaluate the role of Csmd2 in filopodial development 3 d after transfection of dissociated hippocampal neurons at 0 DIV (Fig. 11). We observed a 25% reduction in filopodia density on Csmd2 knock-down at 3 DIV (Fig. 11A,B). Re-introduction of a Csmd2 cDNA that is refractory to the shRNA used brought Csmd2 protein back to control levels and completely rescued filopodia density (Fig. 11B). To examine the role of Csmd2 in dendrite and dendritic spine maintenance, we knocked down Csmd2 expression in neurons at 14 DIV and assessed dendritic spine density and dendrite complexity at 17 DIV (Fig. 12A). Sholl analysis revealed a significant reduction in dendrite complexity in Csmd2 knockdown neurons compared to controls (Figure 12B), which was rescued by restoration of Csmd2 levels. Similarly, shRNA-mediated knockdown of Csmd2 expression resulted in an approximately 60% reduction in dendritic spine density, which was partially rescued by re-introduction of refractory Csmd2 (Figure 12C). We conclude that Csmd2 is required for the initial formation of dendritic filopodia, as well as the maintenance of dendritic spines and the more mature dendritic arbor.". Experimental description: M&M: "Primary cultured hippocampal neurons were prepared from E17.5 C57Bl/6J mice." "Partial gene fragments of mouse Csmd2 cDNA were amplified using reverse-transcription polymerase chain reaction from total RNA extracted from adult mouse cerebral cortex." "Csmd2 shRNA #1, 5' GGCAAAGTCCTCTACTGAA3'; Csmd2 shRNA #2, 5'GGACGTTCTTCAGATATAA3'."

Annotated activities:
1. activity of Csmd2 [cell-based assay, confocal microscopy, over expression analysis: PMID 31068362]
   part of: maintenance of postsynaptic density structure (occurs in glutamatergic synapse (part of hippocampal formation)) [PMID 31068362]

Gene products: Csmd2